One subsystem of OptFlux repository model iTO977, a genome-scale metabolic model of Saccharomyces cerevisiae S288C: 16 reactions and 13 genes.

- 2-dehydropantoate_C6H10O4 + NADPH_C21H30N7O17P3 -> NADP(+)_C21H28N7O17P3 + (R)-pantoate_C6H12O4 in the mitochondrion. Ketol-acid reductoisomerase, mitochondrial (EC 1.1.1.86), encoded by ILV5 [YLR355C].
- 3 malonyl-CoA_C24H38N7O19P3S -> pimeloyl-CoA_C28H46N7O19P3S + 2 CO2_CO2 + 2 coenzyme A_C21H36N7O16P3S in the cytoplasm. Hypothetical enzyme, no gene assigned.
- pimeloyl-CoA_C28H46N7O19P3S + L-alanine_C3H7NO2 <-> CO2_CO2 + coenzyme A_C21H36N7O16P3S + 8-amino-7-oxononanoate_C9H17NO3 in the cytoplasm. 8-amino-7-oxononanoate synthase (EC 2.3.1.47), no gene assigned.
- 8-amino-7-oxononanoate_C9H17NO3 + S-adenosyl-L-methionine_C15H22N6O5S <-> 7,8-diaminononanoate_C9H20N2O2 + S-adenosyl-4-methylthio-2-oxobutanoate_C15H19N5O6S in the cytoplasm. Adenosylmethionine-8-amino-7-oxononanoate aminotransferase (EC 2.6.1.62), encoded by BIO3 [YNR058W].
- 7,8-diaminononanoate_C9H20N2O2 + CO2_CO2 + ATP_C10H16N5O13P3 <-> phosphate_H3O4P + dethiobiotin_C10H18N2O3 + ADP_C10H15N5O10P2 in the cytoplasm. Dethiobiotin synthetase (EC 6.3.3.3), encoded by BIO4 [YNR057C].
- 2 NAD(+)_C21H27N7O14P2 + H2S_H2S + dethiobiotin_C10H18N2O3 + ATP_C10H16N5O13P3 <-> diphosphate_H4O7P2 + 2 NADH_C21H29N7O14P2 + biotin_C10H16N2O3S + AMP_C10H14N5O7P in the cytoplasm. Biotin synthase (EC 2.8.1.6), encoded by BIO2 [YGR286C].
- L-aspartate_C4H7NO4 -> beta-alanine_C3H7NO2 + CO2_CO2 in the cytoplasm. Aspartate alpha-decarboxylase (EC 4.1.1.11), no gene assigned.
- beta-alanine_C3H7NO2 + (R)-pantoate_C6H12O4 + ATP_C10H16N5O13P3 -> (R)-pantothenate_C9H17NO5 + diphosphate_H4O7P2 + AMP_C10H14N5O7P in the cytoplasm. Pantoate--beta-alanine ligase (EC 6.3.2.1), encoded by PAN6 [YIL145C].
- (R)-pantothenate_C9H17NO5 + ATP_C10H16N5O13P3 -> (R)-4'-phosphopantothenate_C9H18NO8P + ADP_C10H15N5O10P2 in the cytoplasm. Pantothenate kinase, encoded by CAB1 [YDR531W].
- ATP_C10H16N5O13P3 + pantetheine 4'-phosphate_C11H23N2O7PS -> dephospho-CoA_C21H35N7O13P2S + diphosphate_H4O7P2 in the mitochondrion. Phospho-pantethiene adenylyltransferase (EC 2.7.7.3), no gene assigned.
- ATP_C10H16N5O13P3 + dephospho-CoA_C21H35N7O13P2S -> coenzyme A_C21H36N7O16P3S + ADP_C10H15N5O10P2 in the mitochondrion. Dephosphocoa kinase (EC 2.7.1.24), no gene assigned.
- (R)-3-methyl-2-oxobutanoate_C5H8O3 + 5,10-methylenetetrahydrofolate_C20H23N7O6 -> tetrahydrofolate_C19H23N7O6 + 2-dehydropantoate_C6H10O4 in the cytoplasm. 3-methyl-2-oxobutanoate hydroxymethyltransferase (EC 2.1.2.11), encoded by ECM31 [YBR176W].
- 2-dehydropantoate_C6H10O4 + NADPH_C21H30N7O17P3 -> (R)-pantoate_C6H12O4 + NADP(+)_C21H28N7O17P3 in the cytoplasm. 2-dehydropantoate 2-reductase (EC 1.1.1.169), encoded by PAN5 [YHR063C].
- N-((R)-4'-phosphopantothenoyl)-L-cysteine_C12H23N2O8PS -> pantetheine 4'-phosphate_C11H23N2O7PS + CO2_CO2 in the cytoplasm. Phosphopantothenate-cysteine decarboxylase, encoded by (CAB3 [YKL088W] and SIS2 [YKR072C]) and VHS3 [YOR054C].
- pantetheine 4'-phosphate_C11H23N2O7PS + ATP_C10H16N5O13P3 -> diphosphate_H4O7P2 + dephospho-CoA_C21H35N7O13P2S in the cytoplasm. Phospho-pantethiene adenylyltransferase, encoded by CAB4 [YGR277C].
- ATP_C10H16N5O13P3 + dephospho-CoA_C21H35N7O13P2S -> coenzyme A_C21H36N7O16P3S + ADP_C10H15N5O10P2 in the cytoplasm. Dephosphocoa kinase, encoded by CAB5 [YDR196C].

Genes: ILV5, PAN5, ECM31, CAB3, SIS2, VHS3, CAB4, CAB5, CAB1, PAN6, BIO3, BIO4, BIO2

Subsystem: Pantothenate and CoA metabolism